Organism: Bos taurus
Type: enzyme
General function: Involved in signal transducer activity
Specific function: Guanine nucleotide-binding proteins (G proteins) are involved as a modulator or transducer in various transmembrane signaling systems. The beta and gamma chains are required for the GTPase activity, for replacement of GDP by GTP, and for G protein-effector interaction.

## Associated metabolites
Guanine

Protein: Guanine nucleotide-binding protein G(I)/G(S)/G(O) subunit gamma-2 (gene GNG2, UniProt P63212, BMDBP02203)